MNXR154271: Acyl-CoA: diacylglycerol acyltransferase (16:1(9Z)/20:5(5Z,8Z,11Z,14Z,17Z)/22:6(4Z,7Z,10Z,13Z,16Z,19Z))

Reaction: 1,2-Diacyl-sn-glycerol(16:1(9Z)/20:5(5Z,8Z,11Z,14Z,17Z)) (MNXM1091529) + (4Z,7Z,10Z,13Z,16Z,19Z)-docosahexaenoyl-CoA (MNXM1104405) = Triacylglycerol (16:1(9Z)/20:5(5Z,8Z,11Z,14Z,17Z)/22:6(4Z,7Z,10Z,13Z,16Z,19Z)) (MNXM1094211) + CoA (MNXM727276)
Not balanced or not checked.
Compounds:
- 1,2-Diacyl-sn-glycerol(16:1(9Z)/20:5(5Z,8Z,11Z,14Z,17Z)) (MNXM1091529; biggM:12dgr1619Z205n3)
- (4Z,7Z,10Z,13Z,16Z,19Z)-docosahexaenoyl-CoA (MNXM1104405; chebi:74298), C43H62N7O17P3S, charge -4, SMILES CC/C=C\C/C=C\C/C=C\C/C=C\C/C=C\C/C=C\CCC(=O)SCCNC(=O)CCNC(=O)[C@H](O)C(C)(C)COP(=O)([O-])OP(=O)([O-])OC[C@H]1O[C@@H](N2C=NC3=C2N=CN=C3N)[C@H](O)[C@@H]1OP(=O)([O-])[O-]
- Triacylglycerol (16:1(9Z)/20:5(5Z,8Z,11Z,14Z,17Z)/22:6(4Z,7Z,10Z,13Z,16Z,19Z)) (MNXM1094211; biggM:tag1619Z205n3226n3)
- CoA (MNXM727276; chebi:57287), C21H32N7O16P3S, charge -4, SMILES CC(C)(COP(=O)([O-])OP(=O)([O-])OC[C@H]1O[C@@H](N2C=NC3=C2N=CN=C3N)[C@H](O)[C@@H]1OP(=O)([O-])[O-])[C@@H](O)C(=O)NCCC(=O)NCCS

The same reaction in each source database:
- BiGG ACOADAGAT_HDE_EPA_DHA_c (Acyl-CoA: diacylglycerol acyltransferase (16:1(9Z)/20:5(5Z,8Z,11Z,14Z,17Z)/22:6(4Z,7Z,10Z,13Z,16Z,19Z))): Coenzyme A + Triacylglycerol (16:1(9Z)/20:5(5Z,8Z,11Z,14Z,17Z)/22:6(4Z,7Z,10Z,13Z,16Z,19Z)) = Cervonyl coenzyme A + 1,2-Diacyl-sn-glycerol(16:1(9Z)/20:5(5Z,8Z,11Z,14Z,17Z))
